Schematic working hypothesis
Mir-21 Mediates the Inhibitory Effect of Ang (1–7) on AngII-induced NLRP3 Inflammasome Activation by Targeting Spry1 in lung fibroblasts. Na-Na Sun, et al. Sci Rep. 2017;7:14369. PMC5662719, Figure 6

Schematic working hypothesis. It has been demonstrated local RAAS is activated in lung tissue of fibrosis. AngII binds with AT1R in lung fibroblasts to enhance the expression level of mir-21, the recognized pro-fibrotic factor. Mir-21 promotes ERK phosphorylation and NF-κB nuclei translocation by targeting Spry1 degradation, following NLRP3 inflammasome activation. The released proinflammatory factors (Caspase-1/IL-1) by the inflammasome pathway lead to a-colllagen I synthesis and apoptosis resisitance. ACE2 degrades AngII to produce Ang(1–7), which reverses the AngII’s profibrotic effect via downregulating mir-21. As a result, mir-21 and NLRP3 inflammasome play a key in local RAAS imbalance induced lung fibrosis.

Possible Homo sapiens genes, matched automatically to the figure's text: ACE2, SPRY1, NLRP3, IL1B, IL16
